Organism: Homo sapiens
Source: PhosphoSitePlus regulatory sites

Modified sites with a known effect (2):
- K13 acetylation: PALTPEQkKELSDIA | function: intracellular localization; enzymatic activity, induced | process: carcinogenesis, induced; cell growth, induced | note: increased glycolysis which leading to tumor development and metastasis | PMID 36209516
- S36 phosphorylation: GILAADEsTGSIAKR | domain Glycolytic | process: carcinogenesis, induced; cell growth, induced | PMID 31585088

Protein: ALDOA (aldolase, fructose-bisphosphate A)
Protein type: Carbohydrate Metabolism - fructose and mannose; Carbohydrate Metabolism - glycolysis and gluconeogenesis; Carbohydrate Metabolism - pentose phosphate pathway; EC 4.1.2.13; KINASE; Lyase; Mitochondrial
UniProt: P04075
